glucuronoarabinoxylan degradation

Organism: Bacillus subtilis 168
Source: BsubCyc 2.6

Reactions in order:
1. a glucuronoarabinoxylan + n H2O => n glucuronoarabinoxylan oligosaccharide (EC 3.2.1.136; 3.2.1.136-RXN)
   enzyme: glucuronoarabinoxylan endo-1,4-β-xylanase, encoded by xynC (BSU18150); evidence: experimental, PMID 1901062

Genes (1): xynC

Identifier: PWY-6813
Pathway class: Polysaccharide Degradation

Summary:
Glucuronoxylans are a component of hemicellulose. They are linear polymers of β-D-xylopyranosyl units linked by (1→4) glycosidic bonds, with many of the xylose units substituted with 2, 3 or 2,3-linked galacturonate residues. Many of the D-glucuronosyl units are methylated at position 4. Angiosperm (hardwood) glucuronoxylans also have a high rate of substitution (70–80%) by acetyl groups, at position 2 and/or 3 of the β-D-xylopyranosyl.

Glucuronoarabinoxylans, typically found in softwood, have the same xylan backbone as in glucuronoxylans, but about one in ten β-D-xylopyranosyl residue is substituted by α-L-arabinofuranosyl at position 3. Unlike glucuronoxylans, glucuronoarabinoxylans are not acetylated [PMID 15944805].
